# KLRC2
Organism: Homo sapiens
Protein name: NKG2-C type II integral membrane protein

Ligands in cell-cell communication lists:
- HLA-E (HLA class I histocompatibility antigen, alpha chain E): listed by CellChatDB (via LIANA), CellChatDB v2, CellPhoneDB (via LIANA), CellPhoneDB v5, CellTalkDB, ConnectomeDB2025, LRdb, NicheNet v1, NicheNet v2, OmniPath ligrecextra, Ramilowski 2015, connectomeDB2020, iTALK; MHC-I signalling; cell-cell contact; Signaling by HLA; ligand-receptor; plasma membrane ligand; literature supported; stimulation; PMID 26697006, 9486650, 9103421, 15728498
- B2M (Beta-2-microglobulin): listed by CellTalkDB, LIANA consensus, LRdb, OmniPath ligrecextra; PMID 32196115